MNXR156488: Lipopolysaccharide with a long O-antigenconsisting of 15 repeat unitsgroup O:28ab export

Reaction: Periplasmic lipopolysaccharide group O:28ab with a long O antigen polysaccharide [side 1] = Periplasmic lipopolysaccharide group O:28ab with a long O antigen polysaccharide [side 2]
Mass and charge balanced. Transport between compartments.
Compounds:
- Periplasmic lipopolysaccharide group O:28ab with a long O antigen polysaccharide (MNXM1092102; biggM:LPS28ab__L)

The same reaction in each source database:
- BiGG EX_LPS28ab__L_e (Lipopolysaccharide with a long O-antigenconsisting of 15 repeat unitsgroup O:28ab export): Periplasmic lipopolysaccharide group O:28ab with a long O antigen polysaccharide [model boundary] = Periplasmic lipopolysaccharide group O:28ab with a long O antigen polysaccharide [extracellular]
- BiGG LPS28abTL (Lipopolysaccharide with long O-antigen consisting of 25 repeat units group O:28ab lpt translocase via ATP binding cassette): Periplasmic lipopolysaccharide group O:28ab with a long O antigen polysaccharide [extracellular] = Periplasmic lipopolysaccharide group O:28ab with a long O antigen polysaccharide [periplasm]
